# Itacitinib (USAN/INN)
KEGG drug D10944

Properties:
Formula: C26H23F4N9O
Exact mass: 553.1962
Mol weight: 553.51

Efficacy:
Antineoplastic, Janus kinase (JAK) inhibitor

Targets:
JAK1

Pathways of the targets:
PI3K-Akt signaling pathway (hsa04151)
JAK-STAT signaling pathway (hsa04630)

Class:
Anti-inflammatory
DG01985  Disease modifying anti-rheumatic drug (DMARD)
DG02020  JAK inhibitor

Classification:
Anatomical Therapeutic Chemical (ATC) classification > L ANTINEOPLASTIC AND IMMUNOMODULATING AGENTS > L04 IMMUNOSUPPRESSANTS > L04A IMMUNOSUPPRESSANTS > L04AF Janus-associated kinase (JAK) inhibitors > L04AF05 Itacitinib
Drug groups > Anti-inflammatory > DG01985  Disease modifying anti-rheumatic drug (DMARD) > DG02020  JAK inhibitor > DG02833  Itacitinib
Target-based classification of drugs > Protein kinases > Non-receptor tyrosine kinases > JAK family > JAK1

Comment:
ATC code: L04AF05
Chemical structure group: DG02833

Cross-references:
CAS: 1334298-90-6
PubChem: 342581797
PDB-CCD: S4R[PDBj]
